Candidate Homo sapiens genes, from OCR of the figure and alias matching: MDH1, GOT1, GOT2, MDH2, TST, ETHE1, C2, SQOR, C3

Caption: Scheme showing the intersections between energy metabolism and H2S oxidation. Reducing equivalents generated in the cytoplasm are moved to the mitochondrion via the malate–aspartate shuttle comprising a neutral α-ketoglutarate–malate and an electrogenic aspartate–glutamate transporter (pink). Conversion of malate to oxaloacetate in the mitochondrion regenerates NADH, which enters the electron transport chain (purple) at the level of complex I (CI). The purple arrows denote proton translocation. The sulfide oxidation pathway (blue) converts H2S to thiosulfate and sulfate with electrons from the oxidation catalyzed by SQOR entering at the level of complex III (CIII) and from sulfite oxidase (SO) at the level of complex IV (CIV). At higher concentrations, H2S inhibits CIV. α-KG, MDH1/2, GOT1/2, and IMS denote α-ketoglutarate, malate dehydrogenase 1 and 2, glutamate-oxoglutarate transaminase 1 and 2, and inter mitochondrial membrane space, respectively.
Paper: The mitochondrial NADH pool is involved in hydrogen sulfide signaling and stimulation of aerobic glycolysis. Victor Vitvitsky, et al. J Biol Chem. 2021 Jan-Jun;296:100736. PMC8165552, F1
Pathway figure: Mitochondrial NADH pool is involved in hydrogen sulfide signaling and stimulation of aerobic glycolysis
